MNXR131581: 3alpha-hydroxysteroid 3-dehydrogenase (Si-specific)

Reaction: thio-NAD + deoxycholate = thio-NADH + 12alpha-Hydroxy-3-oxo-5beta-cholanate
Not balanced or not checked.
EC numbers: 1.1.1.50 (3alpha-hydroxysteroid 3-dehydrogenase (Si-specific))

The same reaction in each source database:
- SABIO-RK 12903: 3alpha,12alpha-Dihydroxy-5beta-cholanate + thio-NAD+ = H+ + thio-NADH + 12alpha-Hydroxy-3-oxo-5beta-cholanate
